beta-Alanine metabolism in Zea mays
Subsystem of Published model iRS1563, a genome-scale metabolic model of Zea mays. It holds 9 reactions and 8 genes.
The model file names no subsystems; reactions are grouped by the subsystem or pathway that their identifiers have in BiGG, VMH, KEGG or MetaCyc, so a group may be only a fragment of its pathway.

1. malonyl-CoA carboxy-lyase (acetyl-CoA-forming) (R00233_c)
   H+ + Malonyl-CoA <=> CO2 + Acetyl-CoA  (cytoplasm)
   Genes: LOC100282626 [GRMZM2G049484]

2. 3-Oxopropanoate:NAD+ oxidoreductase (decarboxylating, CoA-acetylating) (R00705_c)
   NAD+ + CoA + 3-Oxopropanoate <=> NADH + CO2 + Acetyl-CoA  (cytoplasm)
   Genes: AC233853.1_FG003 [AC233853_DOT_1_FG003] or AC233853.1_FG003 [AC233853_DOT_1_FG003] or AC233853.1_FG003 [AC233853_DOT_1_FG003] or AC233853.1_FG003 [AC233853_DOT_1_FG003]

3. L-aspartate 1-carboxy-lyase (beta-alanine-forming) (R00489_c)
   L-Aspartate + H+ <=> CO2 + beta-Alanine  (cytoplasm)
   Genes: LOC100191562 [GRMZM2G065635]

4. (R)-Pantoate:beta-alanine ligase (AMP-forming) (R02473_c)
   ATP + beta-Alanine + (R)-Pantoate => Diphosphate + AMP + 2 H+ + Pantothenate  (cytoplasm)
   Genes: LOC100282748 [GRMZM2G130440]

5. Propanoyl-CoA:(acceptor) 2,3-oxidoreductase (R00924_c)
   FAD + Propanoyl-CoA => Propenoyl-CoA + FADH2  (cytoplasm)

6. 3-Hydroxypropionyl-CoA hydro-lyase (R03045_c)
   3-Hydroxypropionyl-CoA <=> H2O + Propenoyl-CoA  (cytoplasm)

7. 3-Oxopropanoate hydro-lyase (R01611_c)
   3-Oxopropanoate <=> H2O + Propynoate  (cytoplasm)
   Genes: LOC542690 [GRMZM2G137409]

8. primary-amine oxidase (R03139_c)
   H2O + Oxygen + 1,3-Diaminopropane => NH3 + H2O2 + 3-Aminopropanal  (cytoplasm)
   Genes: GRMZM2G083016 and LOC100274579 [GRMZM2G382914] and GRMZM2G083016

9. 3-aminopropanal:NAD+ oxidoreductase (R00904_c)
   H2O + NAD+ + 3-Aminopropanal => NADH + 2 H+ + beta-Alanine  (cytoplasm)
   Genes: NP_001149875